Organism: Homo sapiens
Source: LOCATE, location

Members (11):
- AP1G1, BECN1, MGAT3, NAGPA, PACS1, RND3, ROCK1, SLC30A6, SLC9A7, STAB1, STX6

Category: golgi trans face